Pathway: (R)-pantothenate biosynthesis
Organism: Rhizobium meliloti (strain 1021) (Ensifer meliloti) (Sinorhizobium meliloti)

Class: Cofactor biosynthesis

Sub-pathway: (R)-pantoate from 3-methyl-2-oxobutanoate
Step 1 of 2: 3-methyl-2-oxobutanoate hydroxymethyltransferase, gene panB (R02161), UniProt Q92NN1, EC 2.1.2.11
  (6R)-5,10-methylene-5,6,7,8-tetrahydrofolate + 3-methyl-2-oxobutanoate + H2O = 2-dehydropantoate + (6S)-5,6,7,8-tetrahydrofolate [RHEA:11824]
  Cofactors: Mg(2+)
  Location: Cytoplasm
  Evidence for the pathway: by sequence model

Sub-pathway: (R)-pantothenate from (R)-pantoate and beta-alanine
Step 1 of 1: Pantothenate synthetase, gene panC (R02162), UniProt Q92NN0, EC 6.3.2.1
  (R)-pantoate + beta-alanine + ATP = (R)-pantothenate + AMP + diphosphate + H(+) [RHEA:10912]
  Location: Cytoplasm
  Evidence for the pathway: by sequence model
